Ortholog: microRNA 21
KEGG ortholog K16863
Symbol: MIR21

Pathways:
Proteoglycans in cancer (map05205)
MicroRNAs in cancer (map05206)

Functional classification:
KEGG Orthology (KO) > Brite Hierarchies > Protein families: signaling and cellular processes > Exosome
KEGG Orthology (KO) > Brite Hierarchies > RNA family > Non-coding RNAs
Exosome > Exosomal RNA > Exosomal RNA of breast milk
Exosome > Exosomal RNA > Exosomal RNA of ovarian cancer cells
Exosome > Exosomal RNA > Exosomal RNA of lung cancer cells
Exosome > Exosomal RNA > Exosomal RNA of other cancer cells
Non-coding RNAs > Other eukaryotic RNA > Micro RNA

Genes in model organisms:
Homo sapiens (human): MIR21
Mus musculus (house mouse): Mir21a
Rattus norvegicus (rat): Mir21

References:
Li S et al. MicroRNA-21: a ubiquitously expressed pro-survival factor in cancer and other diseases. Mol Cell Biochem 360:147-58 (2012) doi:10.1007/s11010-011-1052-6
